MNXR193624: reaction in the MetaNetX namespace

Reaction: acetyl-CoA + indoxyl = N-acetylindoxyl + CoA
Mass and charge balanced.
Compounds:
- acetyl-CoA (MNXM1104266; chebi:57288), C23H34N7O17P3S, charge -4, SMILES CC(=O)SCCNC(=O)CCNC(=O)[C@H](O)C(C)(C)COP(=O)([O-])OP(=O)([O-])OC[C@H]1O[C@@H](N2C=NC3=C2N=CN=C3N)[C@H](O)[C@@H]1OP(=O)([O-])[O-]
- indoxyl (MNXM1368771; chebi:17840), C8H7NO, charge 0, SMILES OC1=CNC2=CC=CC=C12
- N-acetylindoxyl (MNXM1369251; chebi:15363), C10H9NO2, charge 0, SMILES CC(=O)N1C=C(O)C2=C1C=CC=C2
- CoA (MNXM727276; chebi:57287), C21H32N7O16P3S, charge -4, SMILES CC(C)(COP(=O)([O-])OP(=O)([O-])OC[C@H]1O[C@@H](N2C=NC3=C2N=CN=C3N)[C@H](O)[C@@H]1OP(=O)([O-])[O-])[C@@H](O)C(=O)NCCC(=O)NCCS
EC numbers: 2.3.1

The same reaction in each source database:
- MetaCyc RXN-22054: acetyl-CoA + indoxyl => N-acetylindoxyl + coenzyme A
